KAAG1 (Homo sapiens): relations recorded in Comparative Toxicogenomics Database

KAAG1 is affected by benzo[a]pyrene [PMID 27901495]; cisplatin [PMID 27392435]; permethrin [PMID 37047231].